Pathway: sulfatase oxidation
Organism: Klebsiella aerogenes (Enterobacter aerogenes)

Class: Protein modification

Member: Serine-type anaerobic sulfatase-maturating enzyme, gene atsB, UniProt P20714, EC 1.1.98.7
  L-seryl-[sulfatase] + S-adenosyl-L-methionine = 3-oxo-L-alanyl-[sulfatase] + 5'-deoxyadenosine + L-methionine + H(+) [RHEA:17609]
  Cofactors: [4Fe-4S] cluster
  Location: Cytoplasm
  Function: Involved in 'Ser-type' sulfatase maturation under anaerobic conditions. Catalyzes the post-translational modification of serine ('Ser-72' in the arylsulfatase AtsA) into 3-oxoalanine (also known as C(alpha)-formylglycine (FGly)), by a free radical chemical mechanism initiated via the reductive cleavage of S-adenosyl-L-methionine (SAM).
  Evidence for the pathway: by similarity
